Organism: Homo sapiens
Source: CollecTRI2
Regulator class: DNA-binding transcription factor
Content: signed links from curated resources and from text mining of abstracts (ExTRI2); counts in brackets are statements of an increase or a decrease

Activated targets (2):
- PAF1 (PAF1 component of Paf1/RNA polymerase II complex): ExTRI2 (2 up, 0 down); PMID 38057505
- GTF2A1L (general transcription factor IIA subunit 1 like): ExTRI2; PMID 20003220

Targets with no sign in the literature, given a positive sign by the database's default rules (6):
- ADGB (androglobin): ExTRI2; PMID 33453283
- DCDC2 (doublecortin domain containing 2): ExTRI2; PMID 27451412
- DKKL1 (dickkopf like acrosomal protein 1): ExTRI2; PMID 15229132
- FGF1 (fibroblast growth factor 1): ExTRI2, TRRUST; PMID 22415835
- H1-6 (H1.6 linker histone, cluster member): NTNU Curated; PMID 14743396
- IL5RA (interleukin 5 receptor subunit alpha): TRRUST, GEREDB; PMID 10330134, 10706293

Regulator: RFX2 (regulatory factor X2)
